A compound

Properties
* Formula: C15H22O2
* Exact mass: 234.1620
* Mol weight: 234.33

Classification
* Lipids > PR  Prenol lipids > PR01 Isoprenoids > PR0103 C15 isoprenoids (sesquiterpenes) > PR010346 Valerenane sesquiterpenoids
* Phytochemical compounds > Terpenoids > Sesquiterpenoids (C15) > Others

This compound is Valerenic acid.
KEGG compound C09743

Cross-references
* CAS: 3569-10-6
* PubChem: 11931
* ChEBI: 9921
* LIPIDMAPS: LMPR0103460001
* KNApSAcK: C00003197
* J-GLOBAL: J14.796F
